Candidate Homo sapiens genes, from OCR of the figure and alias matching: IGF1, PTEN, IRS1, CDC42, GSK3B

Caption: Cartoon summarising the role of the PI3K regulatory subunits in the insulin response, both in heterodimer and homodimer complexes. As part of the heterodimer, p85 mediates PI3K signalling in the insulin response and subsequent activation of the Akt/mTOR pathway, initiating glucose uptake and glycogen synthesis. Free p85 suppresses insulin signalling by competing with the p85/p110 complex and IRS-1 for pTyr binding sites on activated receptors. p85 mediated activation of JNK also suppresses signalling through IRS-1/PI3K. N-terminal mediated dimers suppress insulin signalling through activation of PTEN. SOCS-6 provides a mechanism to suppress the inhibitory actions of free p85. Insulin induced C-terminal dimers have undiscovered proliferative functions in the nucleus. Phosphorylation sites are shown as orange circles. Akt, AKR mouse thyoma; Glut4, glucose transporter 4, GSK3, glycogen synthase kinase 3, IGF-1, Insulin-like growth factor 1; IRS-1, insulin receptor substrate 1; PTEN, Phosphatase and tensin homologue; PIP2, phosphatidylinositol 4,5-biphosphate; PIP3, phosphatidylinositol (3,4,5)-trisphosphate; SOCS-6, suppressors of cytokine signalling 6.
Paper: Class IA PI3K regulatory subunits: p110-independent roles and structures. Millie Fox, et al. Biochem Soc Trans. 2020 Aug 28;48(4):1397-1417. PMC7458397, F6
Pathway figure: p85 roles (p110 dependent and independent) in the insulin response
